MNXR158551: HMR 2649

Reaction: (R)-carnitine [side 1] + Heptadecenoylcarnitine(7) [side 2] = (R)-carnitine [side 2] + Heptadecenoylcarnitine(7) [side 1]
Mass and charge balanced. Transport between compartments.
Compounds:
- (R)-carnitine (MNXM1105737; chebi:16347), C7H15NO3, charge 0, SMILES C[N+](C)(C)C[C@H](O)CC(=O)[O-]
- Heptadecenoylcarnitine(7) (MNXM744582; biggM:M02102), C24H45NO4, charge 0, SMILES CCCCCCCCCC=CCCCCCC(=O)O[C@H](CC(=O)[O-])C[N+](C)(C)C

The same reaction in each source database:
- BiGG HMR_2649 (HMR 2649): L-Carnitine [mitochondrion] + Heptadecenoylcarnitine(7) [cytosol] = L-Carnitine [cytosol] + Heptadecenoylcarnitine(7) [mitochondrion]
